L-hydroxyarginine (cpd23915) in ModelSEED biochemistry

formula C6H15N4O3, charge 1, mass 190.0; SMILES NC(NCCC[C@H]([NH3+])C(=O)[O-])=[NH+]O; InChIKey FQWRAVYMZULPNK-BYPYZUCNSA-O

Synonyms: (2S)-2-ammonio-5-{[(hydroxyamino)(iminio)methyl]amino}pentanoate; (2S)-2-azaniumyl-5-{[(hydroxyamino)(iminio)methyl]amino}pentanoate; N(5)-[(hydroxyamino)(imino)methyl]-L-ornithinium cation; N(omega)-hydroxy-L-arginine; Nomega-hydroxy-L-arginine

MetaCyc CPD-13518; ChEBI 60107; BiGG nwharg

Formed in:
- H2O [inside] + ATP [inside] + L-hydroxyarginine [outside] => ADP [inside] + Phosphate [inside] + H+ [inside] + L-hydroxyarginine [inside] (rxn18577, EC 3.6.3.21)
- O2 + 2-Oxoglutarate + L-Arginine => CO2 + Succinate + L-hydroxyarginine (rxn22981)
- 2 NADPH + 2 O2 + 2 L-Arginine + 2 H+ => 2 H2O + 2 NADP + 2 L-hydroxyarginine (rxn37733)
- 2 O2 + 2 L-Arginine + 4 H+ + 2 Reduced-flavodoxins <=> 2 H2O + 2 L-hydroxyarginine + 2 Oxidized-flavodoxins (rxn46336)
- NADPH + O2 + L-Arginine + H+ => H2O + NADP + L-hydroxyarginine (rxn49634)
- NADH + O2 + L-Arginine + H+ => H2O + NAD + L-hydroxyarginine (rxn50253)
- O2 + L-Arginine + Reduced flavodoxin <=> H2O + H+ + Oxidized flavodoxin + L-hydroxyarginine (rxn53301)
Consumed in:
- L-hydroxyarginine => H2O + H+ + 1-Pyrroline-5-carboxylate + Guanidine (rxn22980)
- NADPH + 2 O2 + 2 L-hydroxyarginine => 2 H2O + NADP + H+ + 2 Citrulline + 2 NO (rxn37734)
- 2 O2 + 2 L-hydroxyarginine + Reduced-flavodoxins <=> 2 H2O + 2 Citrulline + 2 NO + Oxidized-flavodoxins (rxn42900)
- H2O + L-hydroxyarginine => Ornithine + Hydroxyurea (rxn46320, EC 3.5.3.25)
- NADH + 2 O2 + 2 L-hydroxyarginine => 2 H2O + NAD + H+ + 2 Citrulline + 2 NO (rxn50252)
- 2 O2 + Reduced flavodoxin + 2 L-hydroxyarginine <=> 2 H2O + 3 H+ + 2 Citrulline + 2 NO + Oxidized flavodoxin (rxn53302)
- 2 H+ + L-hydroxyarginine + 2 Fe(II)-[cytochrome b5] <=> H2O + L-Arginine + 2 Fe(III)-[cytochrome b5] (rxn55100)
- O2 + L-hydroxyarginine + L-cysteinyl-[NO transferase protein] <=> H2O + H+ + Citrulline + S-nitroso-L-cysteinyl-[NO transferase protein] (rxn56248)